Drug: Meclofenoxate (INN)
KEGG drug D00993

Properties
Formula: C12H16ClNO3
Exact mass: 257.0819
Mol weight: 257.71

Efficacy
Nootropic, Stimulant (central)

Classification
Anatomical Therapeutic Chemical (ATC) classification > N NERVOUS SYSTEM > N06 PSYCHOANALEPTICS > N06B PSYCHOSTIMULANTS, AGENTS USED FOR ADHD AND NOOTROPICS > N06BX Other psychostimulants and nootropics > N06BX01 Meclofenoxate

Comment
Same as: C08195
ATC code: N06BX01
Chemical structure group: DG00975

Cross-references
CAS: 51-68-3
PubChem: 7848056
ChEBI: 6712
LigandBox: D00993
J-GLOBAL: J4.124F
